SPP2: pathway-derived functional interactions
Reactome functional interaction network. Organism: Homo sapiens.

- SPP2 acts on and is acted on by [activation, catalysis, same complex, shared input] FAM20C.
- SPP2 is acted on by [activation] FAM20A.